Simplified schematic biosynthetic pathway depicting the production of melatonin in the pineal gland of vertebrates
Melatonin: a possible link between the presence of artificial light at night and reductions in biological fitness. Therésa M. Jones, et al. Philos Trans R Soc Lond B Biol Sci. 2015 May 5;370(1667):20140122. PMC4375363, F1

Simplified schematic biosynthetic pathway depicting the production of melatonin in the pineal gland of vertebrates. Neural input is required for the rate-limiting step in the vertebrate pathway involving the conversion of serotonin to N-acetyl-serotonin (NAS). Enzymes shown in italics; c-AMP = cyclic AMP; βR, NA = β-adrenergic receptors. (Online version in colour.)
